# CDK12 (cyclin dependent kinase 12)

Organism: Homo sapiens
Source: PhosphoSitePlus kinase-substrate dataset
Notation: residue and position, then seven residues on each side, with modifiable residues in lower case

Substrates (3):
- PAK2 (p21 (RAC1) activated kinase 2): T134 LkFyDsNtVkQKyLs (in vivo and in vitro); T169 TEAPAVVtEEEDDDE (in vivo and in vitro)
- TP63 (tumor protein p63): S68 TFDALsPsPAIPSNT (in vivo); S66 SSTFDALsPsPAIPS (in vivo); S301 TSIKKRRsPDDELLY in P53_tetramer (in vivo)
- POLR2A (RNA polymerase II subunit A): S1616 TPQSPSysPtsPsYS in RNA_pol_Rpb1_R (in vivo and in vitro); S1619 SPSysPtsPsYSPTS in RNA_pol_Rpb1_R (in vitro)
